GDP-alpha-D-mannose biosynthesis in Solanum lycopersicum (Tomato) (Lycopersicon esculentum)

Class: Nucleotide-sugar biosynthesis

Sub-pathway: alpha-D-mannose 1-phosphate from D-fructose 6-phosphate
Step 2 of 2: Phosphomannomutase, gene PMM, UniProt Q1W377, EC 5.4.2.8
  alpha-D-mannose 1-phosphate = D-mannose 6-phosphate [RHEA:11140]
  Cofactors: Mg(2+)
  Location: Cytoplasm
  Function: Catalyzes the interconversion of mannose-6-phosphate to mannose-1-phosphate, the precursor for the synthesis of GDP-mannose (Probable). GDP-mannose is an essential sugar nucleotide for the synthesis of D-mannose-containing cell wall polysaccharides (galactomannans and glucomannans), glycolipids, glycoproteins and the antioxidant L-ascorbate (Probable). Can complement the yeast temperature-sensitive mutant sec53-6 (PubMed:17217471).
